1D-myo-inositol 1,4-bisphosphate(4-) (Homo sapiens): relations recorded in Recon X
The pairs below are inferred automatically from reactions and complexes. Any citations are for those, not for the pair itself.

1D-myo-inositol 1,4-bisphosphate(4-) is produced from 1-phosphatidyl-1D-myo-inositol 4-phosphate(3-) [PMID 1644792, 2167438, 7607669, 7612006, 7633416, 7789993 and 16 more]; 1D-myo-inositol 1,4,5-trisphosphate(6-) [PMID 2906139, 7721860, 8006039, 8013665, 8530088, 8769125 and 5 more].
1D-myo-inositol 1,4-bisphosphate(4-) is used to produce 1D-myo-inositol 1-phosphate(2-) [PMID 2906139]; 1D-myo-inositol 4-phosphate(2-) [PMID 2906139, 8390685].